TIMM8A-TIMM13 complex, mitochondrial
Homo sapiens, CORUM

The DDP1-Tim13 complex acts in the intermembrane space and specifically assists the import of the Tim23 precursors into the mitochondrial inner membrane thereby forming a hetero-oligomeric complex of 70 kDa. It is suggested that an impaired mitochondrial preprotein import is the pathogenetic basis of the Mohr-Tranebjaerg syndrome. Antibodies against DDP1 and hTim13 did not precipitate hTim9, hTim10a, or hTim10b. The 70-kDa complex appears to be composed of three molecules of DDP1 and three molecules of hTim13. However, it cannot be decided whether this stoichiometry is fixed or determined by the relative expression levels of the components.

Synonyms: DDP1-TIM13 complex, mitochondrial; hTim13 complex; TIMM8A-TIMM13 70K mitochondrial intermembrane space complex
Functions: mitochondrial intermembrane space; protein targeting to mitochondrion; protein transmembrane transport
Disease: Mutations in the DDP1 cause the Mohr-Tranebjaerg syndrome, a progressive neurodegenerative disorder characterized by sensorineural hearing loss, dystonia, mental retardation, and blindness.
Cell line: HeLa cells
Purification: coimmunoprecipitation; molecular sieving; electrophoretic mobility shift assay
Reference: PMID 11489896

Subunits (2):
- TIMM13 (translocase of inner mitochondrial membrane 13): Mitochondrial import inner membrane translocase subunit Tim13
- TIMM8A (translocase of inner mitochondrial membrane 8A): Mitochondrial import inner membrane translocase subunit Tim8 A
